hp26695 (BioModels MODEL2404260001): Carbon fixation in photosynthetic organisms
Organism: an unnamed organism
10 reactions and 12 genes.
The model assigns no subsystems; reactions are grouped by the KEGG pathway of their KEGG reaction, so a group may be only a fragment of its pathway.

1. Aspartate transaminase, EC 2.6.1.1
   2-Oxoglutarate + L-Aspartate ⇌ L-Glutamate + Oxaloacetate  (cytosol)
   Genes: HP0672

2. Fructose-bisphosphate aldolase, EC 4.1.2.13
   D-Fructose 1,6-bisphosphate ⇌ Dihydroxyacetone phosphate + Glyceraldehyde 3-phosphate  (cytosol)
   Genes: fba [HP0176]

3. Triose-phosphate isomerase, EC 5.3.1.1
   Dihydroxyacetone phosphate ⇌ Glyceraldehyde 3-phosphate  (cytosol)
   Genes: tpiA [HP0194]

4. Glyceraldehyde-3-phosphate dehydrogenase, EC 1.2.1.12, 1.2.1.59
   Glyceraldehyde 3-phosphate + NAD+ + Phosphate ⇌ 3-Phospho-D-glyceroyl phosphate + H+ + NADH  (cytosol)
   Genes: gapA [HP0921] or HP1265 or HP1346

5. Phosphoglycerate kinase, EC 2.7.2.3
   3-Phospho-D-glycerate + ATP C10H12N5O13P3 ⇌ 3-Phospho-D-glyceroyl phosphate + ADP C10H12N5O10P2  (cytosol)
   Genes: pgk [HP1345]

6. Transketolase, EC 2.2.1.1
   D-Xylulose 5-phosphate + Alpha-D-Ribose 5-phosphate ⇌ Glyceraldehyde 3-phosphate + Sedoheptulose 7-phosphate  (cytosol)
   Genes: HP1088 or tal [HP1495]

7. Transketolase, EC 2.2.1.1
   D-Erythrose 4-phosphate + D-Xylulose 5-phosphate ⇌ D-Fructose 6-phosphate + Glyceraldehyde 3-phosphate  (cytosol)
   Genes: HP1088 or tal [HP1495]

8. Fructose-bisphosphatase, EC 3.1.3.11
   D-Fructose 1,6-bisphosphate + H2O → D-Fructose 6-phosphate + Phosphate  (cytosol)
   Genes: fbp [HP1385]

9. Ribose-5-phosphate isomerase, EC 5.3.1.6
   Alpha-D-Ribose 5-phosphate ⇌ D-Ribulose 5-phosphate  (cytosol)
   Genes: HP0574

10. Ribulose 5-phosphate 3-epimerase, EC 5.1.3.1
   D-Ribulose 5-phosphate ⇌ D-Xylulose 5-phosphate  (cytosol)
   Genes: rpe [HP1386]